Kinetic measurements of one enzymatic reaction
Escherichia coli: rhamnulose-1-phosphate aldolase (EC 4.1.2.19), rhaD (P32169). Source: Structure and catalytic mechanism of L-rhamnulose-1-phosphate aldolase (PMID 12962479).
  forward direction; recombinant; pH 7.5, 37 °C; specific enz. activity 0.0003333 katal g^-1, concentration(unknown compound) 0.0098 mg/ml, concentration(L-Rhamnulose 1-phosphate) 0.0024 M, Km(L-Rhamnulose 1-phosphate) 0.00048 M

Reaction: L-Rhamnulose 1-phosphate <-> Glycerone phosphate + L-Lactaldehyde (SABIO-RK)